TGX 221
organism not stated, Comparative Toxicogenomics Database, MeSH C504718

TGX 221 results in decreased activity of protein:
- PIK3CB (PMID 22556157)
